Schematic diagram of miR-889 regulates osteoblastic differentiation of hBMMSCs by targeting WNT7A and through Wnt Beta-catenin signaling pathway
The mechanism of miR-889 regulates osteogenesis in human bone marrow mesenchymal stem cells. Gang Xu, et al. J Orthop Surg Res. 2019;14:366. PMC6854696, F5

Schematic diagram of miR-889 regulates osteoblastic differentiation of hBMMSCs by targeting WNT7A and through Wnt β-catenin signaling pathway

Candidate Homo sapiens genes, from OCR of the figure and alias matching: LRP6, LRP5, CTNNB1, WNT7A
